Caption: Drugs that target the prostacyclin pathway and their routes of administration. #: approved only by the US Food and Drug Administration; ¶: approved only in Japan and South Korea; +: approved only in New Zealand; §: this pump is under investigation and is not approved in the USA or Europe. Reproduced from [] with permission from the publisher.
Paper: Practical considerations for therapies targeting the prostacyclin pathway. Harrison W. Farber, et al. Eur Respir Rev. 2016 Dec;25(142):418-430. PMC9487556, F1
Pathway figure: Practical considerations for therapies targeting the prostacyclin pathway
